Compound: 5beta-Androstane-3,17-dione
KEGG compound C03772

Properties:
Formula: C19H28O2
Exact mass: 288.2089
Mol weight: 288.42

Reactions:
5beta-Androstane-3,17-dione + NADP+ <=> H+ + NADPH + Androstenedione (R01835, EC 1.3.1.3)
Etiocholanolone + NAD+ <=> 5beta-Androstane-3,17-dione + NADH + H+ (R04309, EC 1.1.1.152, 1.1.1.50)
Etiocholanolone + NADP+ <=> 5beta-Androstane-3,17-dione + NADPH + H+ (R04310, EC 1.1.1.50)

Pathways:
Steroid hormone biosynthesis (map00140)

Classification:
Compounds with biological roles > Steroids > 19-Carbon atoms > Androstane derivatives
Lipids > ST  Sterol lipids > ST02 Steroids > ST0202 C19 steroids (androgens) and derivatives

Cross-references:
CAS: 1229-12-5
PubChem: 6526
LIPIDMAPS: LMST02020058
PDB-CCD: ANO[PDBj]
NIKKAJI: J38.550F
